Relations of Homo sapiens FGL1 in Comparative Toxicogenomics Database, through Pathway Commons
This database curates links between chemicals and genes. Its gene-to-gene pairs are inferred by rule, often only because both genes are linked to the same chemical, so the cited papers may not show a direct effect.

FGL1 has its state changed by ABCC1 [PMID 12018890, 23052202, 26598702]; AQP9 [PMID 15336539, 16968895, 19100828, 23563754, 25953102, 26598702]; CSF3 [PMID 22940758, 26598702]; SLC2A1 [PMID 17064664, 26598702].
FGL1 is affected by 17beta-estradiol [PMID 20660070]; 3,3',5,5'-tetrabromobisphenol A [PMID 31675489]; Arsenic Trioxide [PMID 26598702]; N(alpha)-methyl-L-tryptophan [PMID 31054353]; S-(1,2-dichlorovinyl)-L-cysteine [PMID 35811015]; aflatoxin B1 [PMID 20106945]; aldehyde [PMID 25014914]; all-trans-retinoic acid [PMID 23724009]; atrazine [PMID 22378314]; benzo[a]pyrene [PMID 22178795, 27901495, 32234424]; bisphenol A [PMID 31675489]; bisphenol F [PMID 31601247]; butanal [PMID 26079696]; calcitriol [PMID 21592394]; cisplatin [PMID 27392435]; clozapine [PMID 36482696]; cobalt dichloride [PMID 19376846, 24386269]; copper(II) sulfate [PMID 19549813]; cyclosporin A [PMID 20106945, 21632981, 25562108, 27989131]; dicrotophos [PMID 28302478]; fulvestrant [PMID 31601247]; isobutanol [PMID 29432896]; lipopolysaccharide [PMID 35811015]; paracetamol [PMID 29067470]; pentanal [PMID 26079696].
FGL1 is affected by progesterone [PMID 20660070]; propanal [PMID 26079696]; silicon dioxide [PMID 25895662]; sodium arsenite [PMID 29301061, 32844245]; testosterone [PMID 21592394]; ursodeoxycholic acid [PMID 18422935]; valproic acid [PMID 29154799].